# Nucleolar exosome complex, EXOSC10 variant
Organism: Homo sapiens
Complex Portal accession: CPX-591
Also called: Nuclear exosome complex, RRP6 variant
Assembly: Heterodecamer

3'-5' exoribonuclease complex that is involved in RNA maturation and degradation which include the removal of unstable and aberrant transcripts and may also regulate the levels of specific transcripts in response to environmental factors. Restricted to processing linear and circular single-stranded RNAs only. RNAs with complex secondary structures, particularly at the 3' end of the molecule, may have to be unwound or pre-processed by co-factors prior to entering the complex. Although some RNAs may be targeted directly to the catalytic subunit, the majority of substrates enter the barrel-like structure of the exosome through a pore at the centre of the cap and are threaded through the central channel in a 3-prime to 5-prime orientation. The exoribonuclease activity of the catalytic subunit facilitates the degradation process. A number of different exosome variants exist in the cell that are distinguished by the inclusion of their respective catalytic subunit(s): the main cytoplasmic exosome with DIS3L (CPX-592) or DIS3L and EXOSC10 (CPX-600), the main nuclear exosome with DIS3 and EXOSC10 (CPX-476), the nucleolar exosome with EXOSC10 (this complex) and a rare variant found in both, the nucleus and cytosol, (CPX-593). The precise function of the nucleolar RNA exosome has not been determined but as it shares the EXOSC10 subunit with the nuclear exosome it is thought its functions are related.

Properties: The RNA exosome contains a catalytically inactive but evolutionarily conserved core complex of 9 subunits (Exo-9). This barrel-shaped Exo-9 is formed by a hexameric ring of RNase PH domain-containing subunits EXOSC4 (RRP41) - EXOSC9 (RRP45), EXOSC5 (RRP46) - EXOSC8 (RRP43) and EXOSC6 (MTR3) - EXOSC7 (RRP42), and a peripheral cap consisting of S1 domain-containing components EXOSC1 (CSL4), EXOSC2 (RRP4) and EXOSC3 (RRP40) located on the top of the ring structure. Exo-9 has no exoribonuclease activity although an active site created in the binding surface of EXOSC4-EXOSC9 may provide very low phosphorolytic activity. Exo-9 facilitates the binding and presentation of RNA for ribonucleolysis and serves as a scaffold for the association with the catalytic subunit. Full exoribonuclease activity is only achieved when EXOSC10 (RRP6) binds to the cap-side of Exo-9.

Gene Ontology: 3'-5'-exoribonuclease activity (GO:0000175); RNA processing (GO:0006396); RNA binding (GO:0003723); nucleolar exosome (RNase complex) (GO:0101019); RNA catabolic process (GO:0006401); nucleolus (GO:0005730)

Components:
- magnesium(2+) (CHEBI:18420), 2 copies
- EXOSC10 (Exosome complex component 10, UniProt Q01780), 1 copy
- EXOSC9 (Exosome complex component RRP45, UniProt Q06265), 1 copy
- EXOSC2 (Exosome complex component RRP4, UniProt Q13868), 1 copy
- EXOSC7 (Exosome complex component RRP42, UniProt Q15024), 1 copy
- EXOSC6 (Exosome complex component MTR3, UniProt Q5RKV6), 1 copy
- EXOSC8 (Exosome complex component RRP43, UniProt Q96B26), 1 copy
- EXOSC4 (Exosome complex component RRP41, UniProt Q9NPD3), 1 copy
- EXOSC5 (Exosome complex component RRP46, UniProt Q9NQT4), 1 copy
- EXOSC3 (Exosome complex component RRP40, UniProt Q9NQT5), 1 copy
- EXOSC1 (Exosome complex component CSL4, UniProt Q9Y3B2), 1 copy

Disease: Pontocerebellar hypoplasia type 1 (PCH1) [MONDO:0016396]: a clinically and genetically heterogeneous group of autosomal recessive disorders with a prenatal onset characterized by diffuse muscular atrophy secondary to pontocerebellar hypoplasia and spinal cord anterior horn cell degeneration resulting in early death.; Linked with autoimmune diseases and spinal muscular atrophy.
EC: 3.1.13
Reactome: R-HSA-429971
PDB structures: 2nn6
Evidence: biological system reconstruction evidence based on inference from background scientific knowledge used in manual assertion (ECO:0005547)
References: PMID 20531386, PMID 26726035, PMID 23910895, PMID 17174896, PMID 23352926, PMID 24525139